Type: peptide

Targets:
1. MC3 receptor [MC3R] (antagonist; human; PMID 12604699)
2. MC4 receptor [MC4R] (antagonist; pKd 9.2; human; PMID 12604699)

Ligand: [125I]SHU9119